Organism: Plasmodium falciparum 3D7
Source: Malaria Parasite Metabolic Pathways (MPMP)

Proteins in the map:
- PF3D7_0818700: DNA helicase, putative
- PF3D7_0611400: swi/snf-related matrix-associated actin-dependent regulator of chromatin
- PF3D7_1104200: chromatin remodeling protein
- PF3D7_1343400: DNA repair protein RAD5, putative
- PF3D7_1357500: DNA helicase, putative
- PF3D7_1023900
- PF3D7_0820000: helicase SRCAP, putative Snf2-related CBP activator, putative
- PF3D7_1110700: actin-like protein, putative
- PF3D7_1422800: actin-related protein ARP4
- PF3D7_0103800
- PF3D7_1246200: actin I
- PF3D7_0807000: YEATS domain-containing protein, putative
- PF3D7_0628600: DNA methyltransferase 1-associated protein 1, putative
- PF3D7_1464000: YL1 nuclear protein, putative
- PF3D7_1475600: bromodomain protein 4, putative, bdp4
- PF3D7_0603600: at-rich interactive domain-containing protein, putative
- PF3D7_1225200: DNA-binding protein, putative
- PF3D7_0105900
- PF3D7_0530600: XAP-5 DNA binding protein, putative
- PF3D7_0624600: iswi chromatin-remodeling complex atpase
- PF3D7_1141800
- PF3D7_0823300
- PF3D7_1033700: bromodomain protein 2
- PF3D7_0817900: high mobility group protein B2
- PF3D7_1202900: high mobility group protein B1
- PF3D7_1359200: high mobility group protein B4, putative
- PF3D7_0629600: Ribosomal RNA-processing protein 7
- PF3D7_0509100
- PF3D7_1412500: actin II
- PF3D7_1146600: ooocyst rupture protein 1, putative
- PF3D7_0407900: AAA family ATPase, putative
- PF3D7_0707400
- PF3D7_0803500: AAA family ATPase, putative
- PF3D7_0806000: AAA family ATPase, putative
- PF3D7_1139500: AAA family ATPase, putative
- PF3D7_1412700: AAA family ATPase, putative

This is the pathway ATP-dependent chromatin remodeling complexes

Category: Genetic Information Processing > Histones and their modifications
